# pfkA-pyk-ytzA

Organism: Bacillus subtilis 168
Source: DBTBS 4.1

Genes
Genes Synonyms Direction Genome position Function COG ID
pfkA pfk - 2986588..2987547 COG0205G
pyk pykA - 2984788..2986545 COG0469G
ytzA
- 2984312..2984695 COG3030R

Operon evidence: Northern blotting (3.5 kb transcript)
Reference: Ludwig H, et al. (2001), Genbank AF008220
Comments: The readthrough terminator downstream of pyk leads to a 2.8 kb transcript.

Promoters

No Data

Terminator

Terminator sequence Absolute position Position from stop codon Free energy [kcal/mol] Downstream of
AAAAACGGCAGCCATGAAAAAACGGCTGCCGTTTTATTTTTGCTGA
     >>>>>>>>          <<<<<<<<
2984282..2984307
5..30
-18.2
ytzA
TGAAAATGGAAGGGGAATCCCTTCCTTTTCTCTTTATCAT
       >>>>>>>    <<<<<<<
2984756..2984773
15..32
-12.6
pyk
